JPH1 (junctophilin 1)
Signalling relations curated in SPIKE. Organism: Homo sapiens.

Interacts with: SMAD3 (Y2H) [PMID 17145710]